An enzyme

## Reaction
  dGTP + H2O = deoxyguanosine + triphosphate

## Reactions in KEGG
  dGTP + H2O <=> Deoxyguanosine + Triphosphate (R01856)

## Substrates
  dGTP; H2O

## Products
  deoxyguanosine; triphosphate

## Pathways
  Purine metabolism (map00230)
  Metabolic pathways (map01100)

The enzyme described above: dGTPase
EC 3.1.5.1
Class: Hydrolases > Acting on ester bonds > Triphosphoric-monoester hydrolases
Systematic name: dGTP triphosphohydrolase
Also called: deoxy-GTPase; deoxyguanosine 5-triphosphate triphosphohydrolase; deoxyguanosine triphosphatase; deoxyguanosine triphosphate triphosphohydrolase

## Comment
  Also acts on GTP.

## Orthologs
  dGTPase (dgt, K01129): E. coli dgt

## History
  EC 3.1.5.1 created 1961

## References
  KORNBERG SR et al. Enzymatic cleavage of deoxyguanosine triphosphate to deoxyguanosine and tripolyphosphate. J Biol Chem 233:159-62 (1958) PMID:13563461
